Structure, activation and downstream signaling pathways of receptor RTK RET
RET Signaling Pathway in Human Cancer: Oncogenic Mechanisms, Selective Inhibitors, and Emerging Resistance Strategies. Spencer Streit, et al. Int J Mol Sci. 2026 Apr;27(7). PMC13074088, F1

The structure, activation and downstream signaling pathways of receptor RTK RET. Its extracellular region encompasses four cadherin-like domains and a cysteine-rich domain. The protein also includes a single segment that spans the plasma membrane. Internally, RET contains an intracellular domain, which features a large tyrosine kinase (TK) domain embedded within its structure. RET is activated by GFLs or GDNF family ligands, such as GDNF, NRTN, ARTN, and PSPN, which bind to GFRα1, GFRα2, GFRα3, and GFRα4, respectively. The GDNF/GFRα1/RET signaling complex is crucial for spermatogonial stem cell self-renewal, survival, and development of the kidney, urinary tract, and enteric nervous system. The cytokine GDF15, which responds to stress, engages with GFRAL and initiates RET activation, playing a role in the regulation of food intake and body mass. RET 51, the longer isoform consisting of 658–1114 amino acids, and RET 9, the shorter isoform comprising 1072 amino acids, exhibit identical sequences for the initial 1063 amino acids at their N-terminal ends. The sole distinction between these two isoforms lies in their C-terminal regions. Red circles indicate sites of tyrosine autophosphorylation, whereas blue circles indicate the location of serine 696. The summary and abbreviations of the adapter molecules linked to each phosphorylation site are given below. Src homology 2 domain containing transforming protein (SHC); fibroblast growth factor receptor substrate 2 (FRS2); insulin receptor substrate 1/2 (IRS1/2); Grb2; phospholipace C γ (PLCγ); Src homology region 2 domain-containing protein tyrosine phosphatase-2 (SHP2); growth factor receptor-bound protein 7 and 10 (Grb7 and Grb10), signal transducer and activator of transcription 3 (STAT3); protein kinase A (PKA); protein kinase C (PkC); STAT; mitogen-activated protein kinase (MAPK); extracellular signal-regulated kinase (ERK), phosphoinositide 3 kinase (PI3K); multiple ankyrin repeat domains 3 (SHANK3); c-Jun N-terminal kinase (JNK); growth differentiation factor-15 (GDF15); GDNF family receptor α-like (GFRAL); GDNF; neurturin (NRTN); artemin (ARTN); persephin (PSPN); CRD; and CLD. Adapted from Mechanisms of Disease: cancer targeting and the impact of oncogenic RET for medullary thyroid carcinoma therapy/RET Proto-Oncogene/Intracellular RET signaling pathways activated by GDNF

Text mining of the figure suggests these Homo sapiens genes: RET, GFRA1, GDNF, NRTN, GDF15, PSPN, ARTN, GRB7, GFRA2, GFRAL, STAT3, GRB2, IRS1, IRS2, DOK4, DOK1, DOK5, DOK2, DOK6, DOK3, FRS2, SHANK3
